Text mining of the figure suggests these Homo sapiens genes: SLC3A2, SLC7A5, MMP13, MTOR

Caption: Mechanism of SLC3A2 and SLC7A5 in the pathogenesis of OA. SLC3A2 and SLC7A5 form an amino acid transport heterodimer that facilitates the reverse transport of BCAAs into cytoplasm under the stimulation of extracellular inflammatory factors. The intracellular BCAAs activate the mTOR signaling pathway, which is otherwise suppressed by GSK3β. Activation of mTOR enhances the transcription of ARRB1, leading to the upregulation of IL-6, MMP-9, and ADAMTS expression. This process contributes to increased oxidative stress (ROS). Dashed lines indicate inhibition of enzymatic activity, and the “×” symbol represents pathway blockage
Paper: Integrating bioinformatics and machine learning to identify biomarkers of branched chain amino acid related genes in osteoarthritis. Xiao-Zhi ZhaYang, et al. BMC Musculoskelet Disord. 2025;26(NA). PMC12105201, F8
Pathway figure: SLC3A2 and SLC7A5 in the pathogenesis of OA
